Pold1 (MGI:MGI:97741)
GO-CAM causal activity model. Organism: Mus musculus.

Annotated activities:
- Pold1 has 3'-5' exonuclease activity [PMID 12429860]
- Pold1 acts causally upstream of or within base-excision repair, gap-filling [PMID 15177179]
- Pold1 acts causally upstream of or within DNA replication proofreading [PMID 12429860]